Prkcz2 (MGI:MGI:3029152)
GO-CAM causal activity model. Organism: Mus musculus.

Annotated activities:
- Prkcz2 acts causally upstream of or within apical junction assembly [mutant phenotype: PMID 14685273]
- Prkcz2 has protein binding; input Pard6a [physical interaction: PMID 14685273]
Other statements:
- Prkcz2 (located in bicellular tight junction) [direct assay: PMID 14685273]
- Prkcz2 (located in nucleus) [direct assay: PMID 14685273]